# protein C (activated)
KEGG ortholog K01344
Symbol: PROC
EC: 3.4.21.69

[Pathways]
- Complement and coagulation cascades (map04610)

[Diseases]
- Inherited thrombophilia (H00223)
- Deep vein thrombosis (H01723)

[Functional classification]
- KEGG Orthology (KO) > Brite Hierarchies > Protein families: metabolism > Peptidases and inhibitors
- Enzymes > 3. Hydrolases > 3.4  Acting on peptide bonds (peptidases) > 3.4.21  Serine endopeptidases > 3.4.21.69  activated protein C (thrombin-activated peptidase)
- Peptidases and inhibitors > Serine peptidases > Family S1: chymotrypsin family

[Genes in model organisms]
- Homo sapiens (human): PROC
- Mus musculus (house mouse): Proc
- Rattus norvegicus (rat): Proc
- Danio rerio (zebrafish): proca

[References]
- Miletich JP and Broze GJ Jr. Beta protein C is not glycosylated at asparagine 329. The rate of translation may influence the frequency of usage at asparagine-X-cysteine sites. J Biol Chem 265:11397-404 (1990) PMID:1694179
